Reaction: NADH (MNXM10) + heptanal (MNXM8711) = benzyl alcohol (MNXM562) + NAD(+) (MNXM8)
Not balanced or not checked.
Compounds:
- NADH (MNXM10; chebi:57945), C21H27N7O14P2, charge -2, SMILES NC(=O)C1=CN([C@@H]2O[C@H](COP(=O)([O-])OP(=O)([O-])OC[C@H]3O[C@@H](N4C=NC5=C4N=CN=C5N)[C@H](O)[C@@H]3O)[C@@H](O)[C@H]2O)C=CC1
- heptanal (MNXM8711; chebi:34787), C7H14O, charge 0, SMILES CCCCCCC=O
- benzyl alcohol (MNXM562; chebi:17987), C7H8O, charge 0, SMILES OCC1=CC=CC=C1
- NAD(+) (MNXM8; chebi:57540), C21H26N7O14P2, charge -1, SMILES NC(=O)C1=CC=C[N+]([C@@H]2O[C@H](COP(=O)([O-])OP(=O)([O-])OC[C@H]3O[C@@H](N4C=NC5=C4N=CN=C5N)[C@H](O)[C@@H]3O)[C@@H](O)[C@H]2O)=C1

The same reaction in each source database:
- ModelSEED: NAD + 7 H+ + Phenylcarbinol = NADH + Heptanal

Names: ALCOHOL-DEHYDROGENASE-NADP+-RXN.c.cornexp.BENZYL-ALCOHOL_CPD-7620_NAD_NADH; alcohol dehydrogenase [NAD(P)(+)]
EC numbers: 1.1.1.71 (alcohol dehydrogenase [NAD(P)(+)])
Source identifiers: ModelSEED rxn39026
MetaNetX MNXR182691
